Pathway figure: Prostate Apoptosis Response-4 (Par-4): A Novel Target in Pyronaridine-Induced Apoptosis in Glioblastoma (GBM) Cells
Paper: Prostate Apoptosis Response-4 (Par-4): A Novel Target in Pyronaridine-Induced Apoptosis in Glioblastoma (GBM) Cells. Jeevan Ghosalkar, et al. Cancers (Basel). 2022 Jul;14(13):3198. PMC9264948, F10
Possible Homo sapiens genes, matched automatically to the figure's text: CDH1, NANOG, SOX2, FAS, FADD, WT1, BCL2, UACA, RAB8B, HIF1A, CTNNB1

Caption: Proposed cellular mechanism of action of PYR. The illustration depicts the proposed mechanism of PYR in cancer cells, modulating cellular pathways to induce growth inhibition and apoptosis in glioma cells. PYR is an acridine derivative, which intercalates DNA and impairs DNA repair pathways. PYR-induced DNA damage promotes activation of p53-mediated cell cycle arrest. In addition, PYR inhibits Topoisomerase II and induces mitochondrial depolarization thereby initiating caspase 3 and 9 mediated intrinsic apoptosis pathways. PYR induces tumor suppressor protein—Par-4 through inhibition of nuclear localization of p65, NF-κB, BCl-2 and activating pro-apoptotic pathway proteins BAX. PYR increases oxidative stress after DNA damage and decreases MMP. PYR upregulates the production of p53, capase3/9, Bax, and Cyto-C and downregulates the production of Bcl-2, promoting the release of Cyto-C, increasing caspase-3/7 activities, and potentiating apoptosis in glioma cells. Bax, Bcl-2-associated X protein; Bcl-2—B-cell lymphoma 2; Cyto C—cytochrome c.
